Reaction catalysed:
- Na(+)(in) + ATP + H2O = Na(+)(out) + ADP + phosphate + H(+)
Rhea reactions: Na(+)(in) + ATP + H2O = Na(+)(out) + ADP + phosphate + H(+) (RHEA:14633)

Swiss-Prot proteins (2 in 1 organisms):
- Bacillus subtilis (strain 168): natA (P46903), natB (P46904)

This is EC 7.2.2.4, ABC-type Na(+) transporter.
Class: Translocases (EC 7.-.-.-) > Catalysing the translocation of inorganic cations (EC 7.2.-.-) > Linked to the hydrolysis of a nucleoside triphosphate (EC 7.2.2.-)
Comments:
- ABC-type (ATP-binding cassette-type) transporter, characterized by the presence of two similar ATP-binding domains/proteins and two integral membrane domains/proteins.
- This bacterial enzyme, characterized from Bacillus subtilis, exports Na(+) ions out of the cell. cf. EC 7.2.2.1 and EC 7.2.2.3.
